Organism: Bos taurus
Type: enzyme
General function: Involved in C-8 sterol isomerase activity

Pathways
Steroid Biosynthesis (SMP0087233)

Associated metabolites
Emopamil

Protein: Emopamil binding protein (Sterol isomerase) (gene EBP, UniProt Q3ZBT8, BMDBP01333)